Insights into the Role of Oxidative Stress in Ovarian Cancer
Insights into the Role of Oxidative Stress in Ovarian Cancer. Dan-Ni Ding, et al. Oxid Med Cell Longev. 2021;2021:8388258. PMC8516553, F3

Transduction mechanism of the OS-mediated Keap1-Nrf2-ARE signaling pathway in OC. Under physiological conditions, Nrf2 is retained in the cytoplasm by Keap1. Keap1 binds Nrf2 to the Cullin3-dependent E3 ubiquitin ligase complex, which promotes the ubiquitination and subsequent proteasome degradation of Nrf2 [, ]. Under conditions of OS, the cysteine residues exposed on the surface of Keap1 are oxidized, which causes Nrf2 to dissociate from Keap1, translocate to the nucleus, form a heterodimer with Maf, and then bind with ARE, thereby transcriptionally activating Nrf2-regulated antioxidant gene expression and inhibiting OS [, ]. The activation of the Nrf2 pathway is a double-edged sword in OC, and it maintains the stability of the normal ovarian cell environment and genome in order to prevent OS-induced carcinogenesis [], while it also protects tumor cells from OS thus enhancing the invasion and chemoresistance of OC [, ].
